DNA Double-Strand Break (DSB) Repair Pathways
The role of homologous recombination in human retrovirus-associated diseases. Mohammad Mehdi Akbarin, et al. Virus Genes. 2025 Dec 20;62(1). PMC12881183, F1

DNA Double-Strand Break (DSB) Repair Pathways. A Homologous Recombination (HR) Repair: The MRN complex composed of MRE11, RAD50, and NBS1 recognizes DNA double-strand breaks and activates ATM kinase to initiate the DNA damage response. End resection proceeds in the 5′ to 3′ direction via CtIP, producing single-stranded DNA (ssDNA) that is rapidly coated by replication protein A (RPA). ATR activation promotes HR progression. RAD51 subsequently replaces RPA on ssDNA to form the RAD51 nucleoprotein filament, which searches for a homologous sequence and initiates strand invasion. DNA synthesis, branch migration, ligation, and Holliday junction resolution restore the broken DNA with high fidelity. B Non-Homologous End Joining (NHEJ) Repair: In the NHEJ pathway, the DNA ends are directly bound and stabilized by the KU70/80 complex and DNA-PK. After end processing, final ligation is performed by XRCC4-Ligase IV, completing repair without requiring a homologous DNA template

Text mining of the figure suggests these Homo sapiens genes: ATM, ATR, ATRIP, BRCA2, BRCA1, RAD51, XRCC4
